MGAT4A
Organism: Homo sapiens
Identifier: Q9UM21
Protein name: Alpha-1,3-mannosyl-glycoprotein 4-beta-N-acetylglucosaminyltransferase A

Regulation collected from pathway and interaction resources:
MYC (Myc proto-oncogene protein) inhibits MGAT4A [SPIKE; PMID 17093053]
FOXP3 (Forkhead box protein P3) regulates transcription of MGAT4A [HTRIdb; PMID 20554955]
Small molecules without a cited paper, each acts on MGAT4A: 60953 [CancerDrugsDB]

Intercellular roles and location: extracellular, intracellular, secreted, transmembrane